Reaction: (2E)-octenoyl-CoA (MNXM1106007) [side 1] = (2E)-octenoyl-CoA (MNXM1106007) [side 2]
Mass and charge balanced. Transport between compartments.
Compounds:
- (2E)-octenoyl-CoA (MNXM1106007; chebi:62242), C29H44N7O17P3S, charge -4, SMILES CCCCC/C=C/C(=O)SCCNC(=O)CCNC(=O)[C@H](O)C(C)(C)COP(=O)([O-])OP(=O)([O-])OC[C@H]1O[C@@H](N2C=NC3=C2N=CN=C3N)[C@H](O)[C@@H]1OP(=O)([O-])[O-]

The same reaction in each source database:
- BiGG: Octenoyl Coenzyme A [model boundary] = Octenoyl Coenzyme A [cytosol]
- ModelSEED: (2E)-Octenoyl-CoA [inside] = (2E)-Octenoyl-CoA [outside]

Names: Sink for Octenoyl Coenzyme A; R_Intracellular_trans_Oct_2_enoyl_CoA_transport_between_cytosol_and_peroxisome; R_Intracellular_trans_Oct_2_enoyl_CoA_transport; R_cxTrasport_C05276; TR_met260_c_p; TR_met260_c_m

Source identifiers: BiGG SK_c81coa_c, ModelSEED rxn31583, ModelSEED rxn33341, ModelSEED rxn33343
MetaNetX MNXR190392
